Reaction: 2-Aminobenzoyl-AIKAG-3-nitrotyrosine + H2O <-> 2-Aminobenzoyl-AIK + AG-3-nitrotyrosine (SABIO-RK)

Streptococcus pyogenes: streptopain (EC 3.4.22.10), speB (P0C0J0). Source: Substrate specificity of the streptococcal cysteine protease (PMID 11553627).
  2-Aminobenzoyl-AIKAG-3-nitrotyrosine + H2O => 2-Aminobenzoyl-AIK + AG-3-nitrotyrosine
  values for wildtype, pH 7.0: kcat/Km(2-Aminobenzoyl-AIKAG-3-nitrotyrosine) 2.8e+05 M^-1 s^-1